Pathway: malonyl-CoA biosynthesis
Organism: Xanthomonas euvesicatoria pv. vesicatoria (strain 85-10) (Xanthomonas campestris pv. vesicatoria)

Class: Lipid metabolism

Sub-pathway: malonyl-CoA from acetyl-CoA
Step 1 of 1: Acetyl-coenzyme A carboxylase carboxyl transferase subunit alpha, gene accA (XCV1462), UniProt Q3BVM0, EC 2.1.3.15
  N(6)-carboxybiotinyl-L-lysyl-[protein] + acetyl-CoA = N(6)-biotinyl-L-lysyl-[protein] + malonyl-CoA [RHEA:54728]
  Location: Cytoplasm
  Function: Component of the acetyl coenzyme A carboxylase (ACC) complex. First, biotin carboxylase catalyzes the carboxylation of biotin on its carrier protein (BCCP) and then the CO(2) group is transferred by the carboxyltransferase to acetyl-CoA to form malonyl-CoA.
  Evidence for the pathway: by sequence model
Step 1 of 1: Acetyl-coenzyme A carboxylase carboxyl transferase subunit beta, gene accD (XCV2864), UniProt Q3BRL8, EC 2.1.3.15
  N(6)-carboxybiotinyl-L-lysyl-[protein] + acetyl-CoA = N(6)-biotinyl-L-lysyl-[protein] + malonyl-CoA [RHEA:54728]
  Cofactors: Zn(2+)
  Location: Cytoplasm
  Function: Component of the acetyl coenzyme A carboxylase (ACC) complex. Biotin carboxylase (BC) catalyzes the carboxylation of biotin on its carrier protein (BCCP) and then the CO(2) group is transferred by the transcarboxylase to acetyl-CoA to form malonyl-CoA.
  Evidence for the pathway: by sequence model
